Exploring the Complexity of Protein-Level Dosage Compensation that Fine-Tunes Stoichiometry of Multiprotein Complexes
Exploring the Complexity of Protein-Level Dosage Compensation that Fine-Tunes Stoichiometry of Multiprotein Complexes. Koji Ishikawa, et al. PLoS Genet. 2020 Oct;16(10):e1009091. PMC7652333, Fig 1

(A) Protein-level dosage compensation predominantly targets subunits of multiprotein complexes. The Ac/N-end rule pathway is involved in the underlying mechanism for the selective compensation of unassembled subunits. (B) An experimental setup for measuring the contribution of each quality control factor to dosage compensation. The untagged dosage-compensated protein was expressed from multicopy plasmid pTOW40836 containing the native regulatory sequences, including promoter and 5´ and 3´ untranslated regions. If the target gene is subjected to dosage compensation, the level of the TAP-tagged target protein expressed only from the chromosome decreases upon an increase in gene copy number (Multi) compared to vector control (Single). The Multi/Single ratio is higher than that in WT cells in the deletion mutant of a gene encoding an E3 ubiquitin ligase or a catalytic subunit of each NAT, if the deleted factor contributes to the compensation of the target gene.
